# ONO-TR-772
Type: synthetic organic

Targets:
- K2P10.1 [KCNK10] (inhibitor, inhibition; pIC50 6.8; human; PMID 40365404)
- K2P2.1 [Kcnk2] (inhibitor, inhibition; pIC50 7.8; rat; PMID 40365404)